# Pla2g2a, phospholipase A2, group IIA (platelets, synovial fluid) (Rattus norvegicus)

Lipid-related gene in the LIPID MAPS Proteome Database (LMP012625). Gene ID 29692. UniProt P14423.

Synonyms: sPLA2;
Alternate names: phospholipase A2, membrane associated; GIIC sPLA2; platelet phospholipase A2; group IIA phospholipase A2; eted enzyme type IIA phospholipase A2; phosphatidylcholine 2-acylhydrolase 2A;
Map Location: 5q36
EC Number: 3.1.1.4
Summary: hydrolyzes acyl group at the sn-2 position of phospholipids, forming non-esterified fatty acids and lysophospholipids; plays a critical role in inflammation; induces proliferation of smooth muscle cells [RGD, Feb 2006]
Catalytic Activity: Phosphatidylcholine + H(2)O = 1- acylglycerophosphocholine + a carboxylate. {ECO:0000255 PROSITE- ProRule:PRU10035, ECO:0000255 PROSITE-ProRule:PRU10036}.
Cofactor: Name=Ca(2+); Xref=ChEBI:CHEBI:29108; Evidence= ; Note=Binds 1 Ca(2+) ion per subunit. ;
Function: Thought to participate in the regulation of the phospholipid metabolism in biomembranes including eicosanoid biosynthesis. Catalyzes the calcium-dependent hydrolysis of the 2- acyl groups in 3-sn-phosphoglycerides.
Similarity: Belongs to the phospholipase A2 family
Subcellular Location: Membrane; Peripheral membrane protein.
KEGG pathways: Arachidonic acid metabolism; Ether lipid metabolism; Fat digestion and absorption; Glycerophospholipid metabolism; Linoleic acid metabolism; Metabolic pathways; Pancreatic secretion; Ras signaling pathway; Vascular smooth muscle contraction; alpha-Linolenic acid metabolism
Reactome pathways: Acyl chain remodelling of PC; Acyl chain remodelling of PE; Acyl chain remodelling of PG; Acyl chain remodelling of PI; Acyl chain remodelling of PS; Glycerophospholipid biosynthesis; Metabolism; Metabolism of lipids and lipoproteins; Phospholipid metabolism; Synthesis of PA
GO function: calcium ion binding (IEA); calcium-dependent phospholipase A2 activity (IDA); phospholipase A2 activity (TAS); phospholipid binding (IEA)
GO process: lipid catabolic process (TAS); negative regulation of epithelial cell proliferation (IEA); phosphatidic acid metabolic process (IEA); phospholipid metabolic process (IDA); somatic stem cell maintenance (IEA)
GO component: endoplasmic reticulum (IEA); extracellular space (IEA); membrane (IEA); mitochondrion (IEA); perinuclear region of cytoplasm (IDA); secretory granule (IDA)
Domains: Phospholipase A2; Phospholipase A2 domain; Phospholipase A2, active site